Ortholog: thromboxane A2 receptor
KEGG ortholog K04264
Symbol: TBXA2R

## Pathways
  Calcium signaling pathway (map04020)
  Neuroactive ligand-receptor interaction (map04080)
  Platelet activation (map04611)

## Diseases
  Bleeding disorder platelet-type (H01235)

## Functional classification
  KEGG Orthology (KO) > Brite Hierarchies > Protein families: signaling and cellular processes > G protein-coupled receptors
  G protein-coupled receptors > Rhodopsin family > Lipid > Thromboxane

## Genes in model organisms
  Homo sapiens (human): TBXA2R
  Mus musculus (house mouse): Tbxa2r
  Rattus norvegicus (rat): Tbxa2r
  Danio rerio (zebrafish): tbxa2r

## Cross-references
  GO: 0004961

## References
  Namba T et al. Mouse thromboxane A2 receptor: cDNA cloning, expression and northern blot analysis. Biochem Biophys Res Commun 184:1197-203 (1992) PMID:1375456
